Organism: Xenorhabdus nematophila (strain ATCC 19061 / DSM 3370 / CCUG 14189 / LMG 1036 / NCIMB 9965 / AN6)

Sub-pathway: chorismate from D-erythrose 4-phosphate and phosphoenolpyruvate
Step 6 of 7: 3-phosphoshikimate 1-carboxyvinyltransferase, gene aroA (XNC1_1563), UniProt Q8RLV9, EC 2.5.1.19
  3-phosphoshikimate + phosphoenolpyruvate => 5-O-(1-carboxyvinyl)-3-phosphoshikimate + phosphate [RHEA:21256]
  Location: Cytoplasm
  Evidence for the pathway: by sequence model

Pathway: chorismate biosynthesis (metabolic intermediate biosynthesis) in Xenorhabdus nematophila (strain ATCC 19061 / DSM 3370 / CCUG 14189 / LMG 1036 / NCIMB 9965 / AN6).
